Relations of Homo sapiens AGR2 in Comparative Toxicogenomics Database, through Pathway Commons
Pathway Commons computed the links between genes from records about chemicals. Many just mean that two genes share a chemical or a treatment in the cited papers.

AGR2 has its expression controlled by AHR [PMID 20299546]; ESR1; TGFB1 [PMID 30165855]; TP53 [PMID 15016801].
AGR2 has its state changed by ADIPOQ [PMID 19081562, 20531310]; AKR1C3 [PMID 19010312, 20036328, 20531310]; BMP15 [PMID 20531310, 22366471]; BMP2 [PMID 20531310, 23313114]; CGA [PMID 19501113, 20378682, 20531310, 22451503]; CGB3 [PMID 8263139, 18191855, 19368227, 20130263, 20531310, 22429990 and 2 more]; CGB5 [PMID 8263139, 18191855, 19368227, 20130263, 20531310, 22429990 and 2 more]; CGB8 [PMID 8263139, 18191855, 19368227, 20130263, 20531310, 22429990 and 2 more]; COMT [PMID 15288375, 20531310]; CYP19A1 [PMID 9435150, 16024248, 16030167, 16054388, 16569475, 20531310 and 4 more]; CYP1A1 [PMID 20531310, 31374317]; CYP2C19 [PMID 9714305, 20531310]; ESR1 [PMID 16061840, 20531310]; ESRRA [PMID 20351196, 20531310]; FGF8 [PMID 20531310]; FGF9 [PMID 20531310, 22798350]; FSHB [PMID 8263139, 17028438, 18535249, 19081562, 19501113, 20531310 and 12 more]; GDF9 [PMID 20531310, 22366471]; HSD17B1 [PMID 16054388, 18855374, 20531310]; HSD17B12 [PMID 16166196, 17280614, 17641292, 20531310]; HSD17B2 [PMID 16054388, 20531310]; HSD17B4 [PMID 16054388, 20531310]; HSD17B7 [PMID 16054388, 20531310]; IGF1 [PMID 17656051, 19081562, 20531310, 21239528, 21315524, 22798350 and 2 more]; IGF2 [PMID 20531310, 24055520].
AGR2 has its state changed by LHB [PMID 8263139, 19394185, 20531310, 23433069]; NAMPT [PMID 20531310, 23315983]; PRL [PMID 2943108, 12650681, 20531310]; SULT1E1 [PMID 20531310]; TGFB1 [PMID 18635743, 20531310]; TNF [PMID 16030167, 20531310].
AGR2 is affected by 17beta-estradiol [PMID 16474171, 19167446, 20531310, 21185374, 23019147, 30165855 and 2 more]; 17beta-hydroxy-5alpha-androstan-3-one [PMID 17094431, 29581250]; 2,3,7,8-tetrachlorodibenzodioxine [PMID 18061397, 20106945, 20299546, 21632981, 26238291]; 3-isobutyl-1-methyl-7H-xanthine [PMID 16997883]; 3-methylcholanthrene [PMID 20348232]; 5-fluorouracil; 8-Br-cAMP [PMID 16997883]; Arsenic [PMID 32525701]; Arsenic Trioxide [PMID 22521957]; BKM120 [PMID 36139627]; Enterolactone [PMID 19167446]; N(alpha)-methyl-L-tryptophan [PMID 31054353]; O-methyleugenol [PMID 32234424]; Resveratrol [PMID 19167446]; benzo[a]pyrene [PMID 18061397, 20106945, 20299546, 21632981, 21871943, 22209252 and 3 more]; bicalutamide [PMID 15638997]; bisphenol A [PMID 16474171, 32156529]; calcitriol [PMID 21592394]; cisplatin [PMID 27392435]; cobalt dichloride [PMID 19376846]; coumestrol [PMID 19167446]; curcumin [PMID 17198877]; cyclosporin A [PMID 20106945, 21632981, 25562108]; dehydroepiandrosterone [PMID 17094431]; dexamethasone [PMID 16997883].
AGR2 is affected by dicrotophos [PMID 28302478]; disodium selenite [PMID 18175754]; folic acid [PMID 17868486]; genistein [PMID 16474171]; glycidyl methacrylate [PMID 36641056]; hydrogen peroxide [PMID 20044591]; isotretinoin [PMID 20436886]; ivermectin [PMID 32959892]; menadione [PMID 20044591]; octadecanoic acid [PMID 32347412]; perfluorohexanesulfonic acid [PMID 25812627]; perfluorononanoic acid [PMID 25812627]; polychlorobiphenyl [PMID 16474171]; quercetin [PMID 21632981]; silicon dioxide [PMID 25895662]; sotorasib [PMID 36139627]; tamoxifen [PMID 20531310]; tanespimycin [PMID 31370342]; testosterone [PMID 21592394]; trametinib [PMID 36139627]; tris(2-butoxyethyl) phosphate [PMID 29024780]; zoledronic acid [PMID 24714768].
AGR2 is in a complex with AHR; ESR1.